Organism: Mus musculus
Source: Phospho.ELM

Substrates and sites (1):
- Pax6 (paired box 6): T281 LRNQRRQASNTPSHIPISSSF; T304 SVYQPIPQPTTPVSSFTSGSM; T373 SVNGRSYDTYTPPHMQTHMNS; PMID 16407227

Kinase or kinase group: HIPK2 (homeodomain interacting protein kinase 2)
